Relations of Homo sapiens PMS2CL in Comparative Toxicogenomics Database, through Pathway Commons
Gene-to-gene relations here were derived automatically, often by joining two papers through a shared chemical. They need not mean that one gene acts on the other.

PMS2CL has its state changed by AQP7 [PMID 11972053, 32406909]; AQP9 [PMID 11972053, 19341753, 32406909]; AS3MT [PMID 28537708, 32406909]; CTSL [PMID 23968587, 32406909]; GSTO1 [PMID 16930657, 32406909]; PNP [PMID 12928150, 19248796, 32406909]; SLCO1B1 [PMID 16479312, 32406909].
PMS2CL is affected by FR900359 [PMID 37730182]; aristolochic acid A [PMID 33212167]; arsenite(3-) [PMID 32406909]; doxorubicin [PMID 29803840]; leflunomide [PMID 28988120]; torcetrapib [PMID 23228038]; valproic acid [PMID 28001369].
PMS2CL is in a complex with G3BP1.